UDP-alpha-D-galactose(2-) (Homo sapiens): relations recorded in HumanCyc
These relations were computed from reaction records, so a cited paper may support only one of the underlying steps.

UDP-alpha-D-galactose(2-) is used to produce 1-(beta-D-galactosyl)-2-(2-hydroxyacyl)sphingosine; beta-D-Galp-(1->4)-D-GlcpNAc.
UDP-alpha-D-galactose(2-) reacts with 2-(2-hydroxyacyl)sphingosine; N-acetyl-D-glucosamine; alpha-L-fucosyl-(1->2)-beta-D-galactosyl group; chenodeoxycholate; cholate; deoxycholate.